myrcene
Uraba lugens, Comparative Toxicogenomics Database, MeSH C509595

Effects on cell and tissue processes:
- myrcene results in increased detection of host, in Sensilla, Olfactory Receptor Neurons (PMID 25937382)
- myrcene results in increased olfactory behavior, in Sensilla, Olfactory Receptor Neurons (PMID 25937382)
- [myrcene results in increased sensory perception of chemical stimulus] which results in increased positive regulation of neuronal action potential, in Sensilla, Olfactory Receptor Neurons (PMID 25937382)
- myrcene results in increased sensory perception of chemical stimulus, in Sensilla, Olfactory Receptor Neurons (PMID 25937382)
